Pathway figure: DDX11-mediated regulation of EZH2-p21 and PI3K/AKT/mTOR signaling pathways in HCC cells
Paper: The Genome Stability Maintenance DNA Helicase DDX11 and Its Role in Cancer. Mohammad Mahtab, et al. Genes (Basel). 2021 Mar;12(3):395. PMC8000936, F4
Possible Homo sapiens genes, matched automatically to the figure's text: EZH2, E2F1, DDX11, MTOR

Caption: DDX11-mediated regulation of EZH2-p21 and PI3K/AKT/mTOR signaling pathways in HCC cells. The E2F1 factor promotes transcription of the genes coding for DDX11 and the Enhancer of zeste homolog 2 (EZH2), the subunit with methyl-transferase activity of the polycomb repressive complex 2 (PRC2). DDX11 has been proposed to activate the PI3K/AKT/mTOR signaling pathway and stabilize EZH2 by preventing its proteolytic degradation (question marks indicate that the underlying molecular mechanisms have not been elucidated). In turn, stabilized EZH2 cooperates with E2F1 to activate DDX11 gene transcription forming a positive feedback loop that leads to cell proliferation. Besides, inhibition of p21 gene transcription by EZH2 also contributes to cell growth.
